Organism: Homo sapiens
Source: UniProt tissue, tissue

Members (12):
1. AMBP, CARD14, FAT2, FNDC1, MICU1, PADI1, SASH1, TRPV1, ZFP36, ZFP36L1, ZFP36L2, ZFP42

Category: Epidermal keratinocytes